A KEGG ortholog group

[Diseases]
  Punctate palmoplantar keratoderma (H01404)

[Functional classification]
  KEGG Orthology (KO) > Brite Hierarchies > Protein families: genetic information processing > Membrane trafficking
  Membrane trafficking > Endocytosis > Clathrin-mediated endocytosis > Others

This ortholog is alpha- and gamma-adaptin-binding protein p34.
KEGG ortholog K23878
Symbol: AAGAB

[Genes in model organisms]
  Homo sapiens (human): AAGAB
  Mus musculus (house mouse): Aagab
  Drosophila melanogaster (fruit fly): CG32109
  Arabidopsis thaliana (thale cress): AT5G65960
  Rattus norvegicus (rat): Aagab
  Danio rerio (zebrafish): aagab
  Oryza sativa japonica (Japanese rice): 4336785

[References]
  Li M et al. Loss-of-function mutation in AAGAB in Chinese families with punctuate palmoplantar keratoderma. Br J Dermatol 169:168-71 (2013) PMID:23448244
